MNXR150898: reaction in the MetaNetX namespace

Reaction: Lolitrem E + 3 NADP(+) + 4 H2O = 20,21-Diprenylterpendole J + 3 H(+) + 3 O2 + 3 NADPH
Mass and charge balanced.
Compounds:
- Lolitrem E (MNXM1100331; chebi:205504), C42H57NO7, charge 0, SMILES CC(C)=CCOC(C)(C)[C@H]1O[C@H]2CC[C@@]3(C)[C@@](O)(CC[C@H]4CC5=C(NC6=C5C5=C(C=C6)C(=O)[C@@H]6[C@@H](C5)C(C)(C)OC6(C)C)[C@@]43C)[C@]23O[C@@H]3[C@@H]1O
- NADP(+) (MNXM5; chebi:58349), C21H25N7O17P3, charge -3, SMILES NC(=O)C1=CC=C[N+]([C@@H]2O[C@H](COP(=O)([O-])OP(=O)([O-])OC[C@H]3O[C@@H](N4C=NC5=C4N=CN=C5N)[C@H](OP(=O)([O-])[O-])[C@@H]3O)[C@@H](O)[C@H]2O)=C1
- H2O (WATER; mnx:WATER), H2O, charge 0, SMILES [H]O[H]
- 20,21-Diprenylterpendole J (MNXM1100346; keggC:C20594), C42H59NO5, charge 0, SMILES CC(C)=CCOC(C)(C)[C@H]1O[C@H]2CC[C@@]3(C)[C@@](O)(CC[C@H]4CC5=C(NC6=CC=C(CC=C(C)C)C(CC=C(C)C)=C65)[C@@]43C)[C@]23O[C@@H]3[C@@H]1O
- H(+) (MNXM1; mnx:PROTON), H, charge 1, SMILES [H+]
- O2 (MNXM735438; chebi:15379), O2, charge 0, SMILES O=O
- NADPH (MNXM738702; chebi:57783), C21H26N7O17P3, charge -4, SMILES NC(=O)C1=CN([C@@H]2O[C@H](COP(=O)([O-])OP(=O)([O-])OC[C@H]3O[C@@H](N4C=NC5=C4N=CN=C5N)[C@H](OP(=O)([O-])[O-])[C@@H]3O)[C@@H](O)[C@H]2O)C=CC1
EC numbers: 1.14.13.-

The same reaction in each source database:
- KEGG R10692: 20,21-Diprenylterpendole J + 3 Oxygen + 3 NADPH + 3 H+ <=> Lolitrem E + 3 NADP+ + 4 H2O
- ModelSEED rxn40433: 3 NADPH + 3 O2 + 3 H+ + 20,21-Diprenylterpendole J = 4 H2O + 3 NADP + Lolitrem E
